Organism: Mus musculus
Source: miRTarBase
Content: experimentally tested microRNA to target interactions; genes are those of the organism named

Repressed targets with strong evidence (1):
- Tbx1 (T-box 1): Luciferase reporter assay, qRT-PCR; PMID 33954179

Weak evidence from HITS-CLIP聽, PMID 24038734 (1):
Ptbp1

microRNA: hsa-miR-139-5p
